# Complement component C8  (Complement component C8 alpha chain, C8A, UniProt P07357)

Organism: Homo sapiens

## Function
Constituent of the membrane attack complex (MAC) that plays a key role in the innate and adaptive immune response by forming pores in the plasma membrane of target cells. C8A inserts into the target membrane, but does not form pores by itself.

## Reactions it takes part in
[C2a,C3b,C4b,C5b convertase:Complement component C6] + Complement component C8  => C2a,C3b,C4b Convertase + C5,C6,C7 convertase
C5,C6,C7 convertase + Complement component C8  => [Complement component C8 :C5,C6,C7 convertase]
Complement component C9 + [Complement component C8 :C5,C6,C7 convertase] => MAC (Membrane Attack Complex)

## Regulation
Complement component C8  activates (+) Complement C5b
[Complement C5b:Complement component C6:Complement component C7] activates (+) [Complement C5b:Complement component C6:Complement component C7:Complement component C8 ]
Complement component C8  activates (+) [Complement C5b:Complement component C6:Complement component C7:Complement component C8 ]
[Complement C5b:Complement component C6:Complement component C7:Complement component C8 ] activates (+) [Complement C5b:Complement component C6:Complement component C7:Complement component C8 :Complement component C9]
Complement component C9 activates (+) [Complement C5b:Complement component C6:Complement component C7:Complement component C8 :Complement component C9]